Pathway figure: Integrated Analysis and Finding Reveal Anti–Liver Cancer Targets and Mechanisms of Pachyman (Poria cocos Polysaccharides)
Paper: Integrated Analysis and Finding Reveal Anti–Liver Cancer Targets and Mechanisms of Pachyman (Poria cocos Polysaccharides). Li Qin, et al. Front Pharmacol. 2021;12:742349. PMC8484528, F5
Candidate Homo sapiens genes, from OCR of the figure and alias matching: STAT3, MMP9, ALB, BCL2L1, CASP3, VEGFA, CXCR4, FGF2, PTPRC, TNF, HRAS, EGF, SRC
Candidate Mus musculus genes, from OCR of the figure and alias matching: Stat3, Mmp9, Alb, Bcl2l1, Casp3, Vegfa, Cxcr4, Fgf2, Ptprc, Tnf, Hras, Egf, Src

Caption: An integrative map of disease and ingredient-target-signaling pathway network of Pachyman in treating HCC.
